Curated chemical-gene interactions, Comparative Toxicogenomics Database
Organism: organism not stated

Interactions in context:
- BCL2 protein results in decreased susceptibility to the compound (PMID 18544562)

Compound: sodium bichromate (MeSH C016104)
